Pathway: lipoprotein biosynthesis (signal peptide cleavage)
Organism: Psychromonas ingrahamii (strain DSM 17664 / CCUG 51855 / 37)

Class: Protein modification

Member: Lipoprotein signal peptidase, gene lspA (Ping_3270), UniProt A1SZP2, EC 3.4.23.36
  Release of signal peptides from bacterial membrane prolipoproteins. Hydrolyzes -Xaa-Yaa-Zaa-|-(S,diacylglyceryl)Cys-, in which Xaa is hydrophobic (preferably Leu), and Yaa (Ala or Ser) and Zaa (Gly or Ala) have small, neutral side chains.
  Location: Cell inner membrane; Multi-pass membrane protein
  Function: This protein specifically catalyzes the removal of signal peptides from prolipoproteins.
  Evidence for the pathway: by sequence model
